Ortholog: Pro-Pro endopeptidase
KEGG ortholog K20109
Symbol: zmp1
EC: 3.4.24.89

[Functional classification]
- KEGG Orthology (KO) > Brite Hierarchies > Protein families: metabolism > Peptidases and inhibitors
- Enzymes > 3. Hydrolases > 3.4  Acting on peptide bonds (peptidases) > 3.4.24  Metalloendopeptidases > 3.4.24.89  Pro-Pro endopeptidase
- Peptidases and inhibitors > Metallo peptidases > Family M34: anthrax lethal factor family

[References]
- Cafardi V et al. Identification of a novel zinc metalloprotease through a global analysis of Clostridium difficile extracellular proteins. PLoS One 8:e81306 (2013) PMID:24303041
